Reaction: ATP + Methionine + Indolebutyric acid <-> Diphosphate + AMP + (Indol-3-yl)butanoyl-methionine (SABIO-RK)

Arabidopsis thaliana: Acid--amino-acid ligases (peptide synthases) (EC 6.3.2), GH3.15 (Q8GZ29). Source: Arabidopsis thaliana GH3.15 acyl acid amido synthetase has a highly specific substrate preference for the auxin precursor indole-3-butyric acid (PMID 29462792).
  Indolebutyric acid + Methionine + ATP => (Indol-3-yl)butanoyl-methionine + AMP + Diphosphate; cofactor Mg2+; rate law Michaelis-Menten; recombinant; kcat 0.2167 ± 0.008333 s^-1, concentration(unknown compound) 0.05 mg/ml, concentration(ATP) 0.001 M, Km(Methionine) 0.00567 ± 0.00065 M, concentration(Mg2+) 0.003 M, kcat/Km(Methionine) 38 M^-1 s^-1, concentration(Methionine) 0 to 0.01 M, concentration(Indolebutyric acid) 0.01 M